Larp7 (MGI:MGI:107634)
GO-CAM causal activity model. Organism: Mus musculus.

Annotated activities:
- Larp7 acts causally upstream of or within negative regulation of transcription by RNA polymerase II [PMID 23154982]
- Larp7 acts causally upstream of or within positive regulation of G1/S transition of mitotic cell cycle [PMID 23154982]
- Larp7 acts causally upstream of or within negative regulation of chromatin binding [PMID 23154982]
- Larp7 acts causally upstream of or within germ cell proliferation (occurs in reproductive system) [PMID 23154982]